Reaction: H2O + Dansyl-Phe-Ala-Arg <-> L-Arginine + Dansyl-Phe-Ala (SABIO-RK)
MetaNetX Reaction: MNXR131271

Anas platyrhynchos: metallocarboxypeptidase D (EC 3.4.17.22), CPD (Q90240). Source: gp180, a protein that binds duck hepatitis B virus particles, has metallocarboxypeptidase D-like enzymatic activity (PMID 9525948).
  Dansyl-Phe-Ala-Arg + H2O => Dansyl-Phe-Ala + L-Arginine; rate law Michaelis-Menten; recombinant; pH 5.5, 37 °C; concentration(Dansyl-Phe-Ala-Arg) 1.25e-05 to 0.0004 M, kcat 57 ± 2 s^-1, kcat/Km(Dansyl-Phe-Ala-Arg) 4.7e+06 ± 9e+05 M^-1 s^-1, Km(Dansyl-Phe-Ala-Arg) 1.2e-05 ± 2e-06 M
  Dansyl-Phe-Ala-Arg + H2O => L-Arginine + Dansyl-Phe-Ala
  H2O + Dansyl-Phe-Ala-Arg => Dansyl-Phe-Ala + L-Arginine
  H2O + Dansyl-Phe-Ala-Arg => L-Arginine + Dansyl-Phe-Ala